Curated chemical-gene interactions, Comparative Toxicogenomics Database
Organism: Rattus norvegicus

Interactions in context:
- Chloroquine inhibits the reaction [POMC protein modified form results in increased chemical synthesis of the compound] (PMID 2993719)
- Cycloheximide inhibits the reaction [POMC protein modified form results in increased chemical synthesis of the compound] (PMID 2993719)
- Dichlorvos inhibits the reaction [POMC protein modified form results in increased chemical synthesis of the compound] (PMID 2993719)
- W 7 inhibits the reaction [POMC protein modified form results in increased chemical synthesis of the compound] (PMID 2993719)

Effects on cell and tissue processes:
- the compound results in decreased cell population proliferation, in Lateral Ventricles (PMID 17473392)
- Paroxetine inhibits the reaction [the compound results in decreased cell population proliferation], in Lateral Ventricles (PMID 17473392)

Compound: Adrenal Cortex Hormones (MeSH D000305)
